Compound: Zeinoxanthin
KEGG compound C08590
Also called: 3-Hydroxy-alpha-carotene; (3R,6'R)-beta,epsilon-Caroten-3-ol

[Properties]
  Formula: C40H56O
  Exact mass: 552.4331
  Mol weight: 552.87

[Reactions]
  alpha-Carotene + 2 Reduced ferredoxin + H+ + Oxygen <=> Zeinoxanthin + 2 Oxidized ferredoxin + H2O (R07530, EC 1.14.15.24, 1.14.-.-)
  Zeinoxanthin + [Reduced NADPH---hemoprotein reductase] + Oxygen <=> Lutein + [Oxidized NADPH---hemoprotein reductase] + H2O (R07531, EC 1.14.14.158)

[Pathways]
  Carotenoid biosynthesis (map00906)
  Metabolic pathways (map01100)
  Biosynthesis of secondary metabolites (map01110)

[Modules]
  Lutein biosynthesis, plants, lycopene => lutein (M01040)

[Classification]
  Lipids > PR  Prenol lipids > PR01 Isoprenoids > PR0107 C40 isoprenoids (tetraterpenes)
  Phytochemical compounds > Terpenoids > Carotenoids and apocarotenoids > Carotenoids

[Comment]
  often confused with alpha-Cryptoxanthin

[Cross-references]
  CAS: 24480-38-4
  PubChem: 10783
  ChEBI: 65244
  LIPIDMAPS: LMPR01070268
  KNApSAcK: C00003770
  NIKKAJI: J16.690A
